Organism: Homo sapiens (Human)

Member: N-acetylglucosamine-6-phosphate deacetylase, gene AMDHD2, UniProt Q9Y303, EC 3.5.1.25
  N-acetyl-D-glucosamine 6-phosphate + H2O = D-glucosamine 6-phosphate + acetate [RHEA:22936] PMID:22692205
  Cofactors: a divalent metal cation
  Evidence for the pathway: experimental (PMID:22692205)
Member: N-acetyl-D-glucosamine kinase, gene NAGK, UniProt Q9UJ70, EC 2.7.1.59, 2.7.1.-, 2.7.1.60
  N-acetyl-D-glucosamine + ATP => N-acetyl-D-glucosamine 6-phosphate + ADP + H(+) [RHEA:17417] PMID:22692205
  aldehydo-N-acetyl-D-mannosamine + ATP => aldehydo-N-acetyl-D-mannosamine 6-phosphate + ADP + H(+) [RHEA:25253]
  N-acetyl-D-muramoyl-L-alanyl-D-isoglutamine + ATP => 6-O-phospho-N-acetyl-D-muramoyl-L-alanyl-D-isoglutamine + ADP + H(+) [RHEA:75935] PMID:36002575
  Evidence for the pathway: experimental (PMID:22692205)
Member: N-acetylneuraminate lyase, gene NPL, UniProt Q9BXD5, EC 4.1.3.3
  aceneuramate = aldehydo-N-acetyl-D-mannosamine + pyruvate [RHEA:23296] PMID:33895133
  Location: Cytoplasm
  Function: Catalyzes the cleavage of N-acetylneuraminic acid (sialic acid) to form pyruvate and N-acetylmannosamine via a Schiff base intermediate (PubMed:33895133). It prevents sialic acids from being recycled and returning to the cell surface (PubMed:33895133). Involved in the N-glycolylneuraminic acid (Neu5Gc) degradation pathway (PubMed:22692205, PubMed:33895133). Although human is not able to catalyze formation of Neu5Gc due to the inactive CMAHP enzyme, Neu5Gc is present in food and must be degraded (Probable).
  Evidence for the pathway: experimental (PMID:22692205, PMID:33895133)
Member: N-acylglucosamine 2-epimerase, gene RENBP, UniProt P51606, EC 5.1.3.8
  an N-acyl-D-glucosamine <=> an N-acyl-D-mannosamine [RHEA:19033] PMID:10502668, PMID:12499362, PMID:9990133
  Regulation: Inhibited by N-ethylmaleimide, 5,5'-dithiobis-2-nitrobenzoate and iodoacetic acid.
  Function: Catalyzes the interconversion of N-acetylglucosamine to N-acetylmannosamine (PubMed:10502668, PubMed:12499362, PubMed:9990133). Involved in the N-glycolylneuraminic acid (Neu5Gc) degradation pathway: although human is not able to catalyze formation of Neu5Gc due to the inactive CMAHP enzyme, Neu5Gc is present in food and must be degraded (PubMed:9990133).
  Evidence for the pathway: experimental (PMID:22692205)

Pathway: N-acetylneuraminate degradation (amino-sugar metabolism) in Homo sapiens (Human).
